Epelsiban besylate (USAN)
KEGG drug D10118

Properties:
  Formula: C30H38N4O4. C6H6O3S
  Exact mass: 676.2931
  Mol weight: 676.82

Efficacy:
  Oxytocin receptor antagonist

Targets:
  OXTR

Pathways of the targets:
  Calcium signaling pathway (hsa04020)
  Neuroactive ligand-receptor interaction (hsa04080)

Classification:
  Target-based classification of drugs > G Protein-coupled receptors > Rhodopsin family > Oxytocin > OXTR

Comment:
  treatment of premature ejaculation
  Chemical structure group: DG01543

Cross-references:
  CAS: 1159097-48-9
  PubChem: 135626836
  LigandBox: D10118
